Relations of Homo sapiens BACE1-AS in Comparative Toxicogenomics Database, through Pathway Commons
Pathway Commons computed the links between genes from records about chemicals. Many just mean that two genes share a chemical or a treatment in the cited papers.

BACE1-AS changes the state of CASP3 [PMID 35481549]; IL1B [PMID 35481549]; IL6 [PMID 35481549]; TNF [PMID 35481549].
BACE1-AS is affected by N-methyl-4-phenylpyridinium [PMID 35481549]; mono(2-ethylhexyl) phthalate [PMID 29385630].